MNXR135505: R06635

Reaction: acetyl-CoA + 7 malonyl-CoA = 7 CO2 + 3,5,7,9,11,13,15-Heptaoxo-hexadecanoyl-[acp] + 7 CoA
Not balanced or not checked.
EC numbers: 2.3.1.-

The same reaction in each source database:
- ModelSEED rxn07125 (R06635): Acetyl-CoA + 7 Malonyl-CoA = 7 CoA + 7 CO2 + 3,5,7,9,11,13,15-Heptaoxo-hexadecanoyl-[acp]
